# lytic transglycosylase AtlA
KEGG ortholog K12054
Symbol: atlA

Functional classification:
  KEGG Orthology (KO) > Brite Hierarchies > Protein families: signaling and cellular processes > Secretion system
  Secretion system > Type IV secretion system > Conjugal transfer pilus assembly protein

Cross-references:
  TC: 3.A.7.11.1

References:
  Hamilton HL et al. Neisseria gonorrhoeae secretes chromosomal DNA via a novel type IV secretion system. Mol Microbiol 55:1704-21 (2005) doi:10.1111/j.1365-2958.2005.04521.x
